csfC
Bacillus subtilis 168, DBTBS 4.1

Genes
Genes Synonyms Direction Genome position Function COG ID
csfC S transcription unit + 3776917..3777391

 

Operon evidence: upstream and downstream genes are on the opposite strand
Reference: Decatur A & Losick R (1996)
Comments: csfC is located immediately upstream of sporulation gene spoIID and immediately downstream of murA, a gene involved in cell wall biosynthesis. Both spoIID and murA are oriented in the same direction, while csfC is oriented in the opposite direction and positioned so as to transcribe the nontemplete strand of murA. Because there are no significant open reading frames other than murA, it is tempting to speculate that, rather than encoding a protein product, the csfC gene produces an antisense RNA that negatively regulates murA expression.

Promoters

Binding factor Regulation Location Absolute position Binding seq.(cis-element) Experimental evidence
SigF Promoter -58:+13 3777836..3777906 AAACTTTATTTGTCATTTACGTATTCTTTTTTGCTATTTTGCGCATAATGATGATAATACACAAAAAATAA Decatur A & Losick R (1996): RG
Rong S, et al. (1986): dinucleotide priming

Terminator

Terminator sequence Absolute position Position from stop codon Free energy [kcal/mol] Downstream of
CATTTGTGACTGCATATCAGTCGGGAAGCCCGGGTGAGGCATTGTTTTGATGTCAA
          >>>>>>>>>>>>>>>   <<<<<<<<<<<<<
3778337..3778367
946..976
-16.4
csfC
